DLX5 (Homo sapiens): relations recorded in Comparative Toxicogenomics Database
Gene-to-gene relations here were derived automatically, often by joining two papers through a shared chemical. They need not mean that one gene acts on the other.

DLX5 has its expression controlled by NOG [PMID 27188386].
DLX5 is affected by 2,2',4,4'-Tetrabromodiphenyl ether [PMID 31326446]; 2,3,7,8-tetrachlorodibenzodioxine [PMID 24058054, 30203000]; 3,3',5,5'-tetrabromobisphenol A [PMID 31326446]; 4,4'-sulfonyldiphenol [PMID 31601247]; CGP 52608 [PMID 28238834]; DDT [PMID 25014179]; Tetrachlorobisphenol A [PMID 31326446]; benzo[a]pyrene [PMID 27901495]; butanal [PMID 26079696]; cadmium atom [PMID 31082282]; cannabidiol [PMID 32656944]; carbamazepine [PMID 25979313]; decabromodiphenyl ether [PMID 31326446]; dexamethasone [PMID 25047013]; dorsomorphin [PMID 27188386]; estrogen [PMID 25014179]; fonofos [PMID 22847954]; mercury dibromide [PMID 26272509, 27188386]; methylmercury chloride [PMID 23179753, 26272509, 28001369]; p-chloromercuribenzoic acid [PMID 26272509, 27188386]; parathion [PMID 22847954]; perfluorooctane-1-sulfonic acid [PMID 30738844]; sodium arsenite [PMID 29301061, 34032870]; terbufos [PMID 22847954]; thapsigargin [PMID 22378314].
DLX5 is affected by trichostatin A [PMID 24935251]; tunicamycin [PMID 22378314, 29453283]; valproic acid [PMID 23179753, 24383497, 27188386, 28001369].
DLX5 is in a complex with RORA.